Reaction: O2 + (+)-piperitol = Sesamolinol + H2O
Not balanced or not checked.
Compounds:
- O2 (MNXM735438; chebi:15379), O2, charge 0, SMILES O=O
- (+)-piperitol (MNXM7909; chebi:141003), C20H20O6, charge 0, SMILES COC1=C(O)C=CC([C@H]2OC[C@H]3[C@@H]2CO[C@@H]3C2=CC3=C(C=C2)OCO3)=C1
- Sesamolinol (MNXM739847; chebi:9127), C20H20O7, charge 0, SMILES COC1=C(O)C=CC(O[C@H]2OC[C@H]3[C@@H]2CO[C@@H]3C2=CC=C3OCOC3=C2)=C1
- H2O (WATER; mnx:WATER), H2O, charge 0, SMILES [H]O[H]

The same reaction in each source database:
- ModelSEED: O2 + 2 H+ + (+)-piperitol = H2O + (+)-sesamolinol

Names: RXN-8703.c
EC numbers: 1.-.-.-
Source identifiers: ModelSEED rxn25083
MetaNetX MNXR177284
